Kinetic measurements of one enzymatic reaction
Homo sapiens: ribosyldihydronicotinamide dehydrogenase (quinone) (EC 1.10.5.1), NQO2 (P16083). Source: Kinetic Mechanism of Quinone Oxidoreductase 2 and Its Inhibition by the Antimalarial Quinolines (PMID 15078100).
  forward direction; tissue erythrocyte; rate law Ping Pong; pH 8.5, 25 °C; concentration(N-Methyldihydronicotinamide) 4e-06 to 0.0001 M, kcat 858 ± 227 s^-1, Km(Menadione) 1.16e-05 M, concentration(Menadione) 0 to 4e-05 M, concentration(unknown compound) 5e-11 to 7.5e-11 M, Km(N-Methyldihydronicotinamide) 3.03e-05 ± 2.8e-06 M, Kd(Menadione) 1.56e-05 ± 8.1e-06 M
  forward direction; tissue erythrocyte; rate law Ping Pong; recombinant; pH 8.5, 25 °C; concentration(unknown compound) 5e-11 to 7.5e-11 M, kcat 462 ± 103 s^-1, Km(Menadione) 9.4e-06 ± 3.2e-06 M, Km(N-Methyldihydronicotinamide) 1.79e-05 ± 3.3e-06 M, concentration(N-Methyldihydronicotinamide) 5e-06 to 0.0001 M, Kd(Menadione) 1.31e-05 ± 4.7e-06 M, concentration(Menadione) 1.5e-06 to 4e-05 M
  forward direction; tissue erythrocyte; rate law Michaelis-Menten; recombinant; pH 8.5, 25 °C; Km(N-Methyldihydronicotinamide) 4.1e-05 ± 5e-06 M, kcat 215 ± 23 s^-1, concentration(Menadione) 4e-05 M, concentration(N-Methyldihydronicotinamide) 4e-06 to 0.0001 M, concentration(unknown compound) 5e-11 to 7.5e-11 M
  forward direction; tissue erythrocyte; rate law Michaelis-Menten; pH 8.5, 25 °C; kcat 201 ± 51 s^-1, Km(N-Methyldihydronicotinamide) 1.7e-05 ± 4e-06 M, concentration(N-Methyldihydronicotinamide) 4e-06 to 0.0001 M, concentration(unknown compound) 5e-11 to 7.5e-11 M, concentration(Menadione) 4e-05 M
  forward direction; tissue erythrocyte; inhibited by Chloroquine; rate law Uncompetitive inhibition; recombinant; pH 8.5, 25 °C; concentration(N-Methyldihydronicotinamide) 2e-05 to 0.001 M, Km(N-Methyldihydronicotinamide) 2.3e-05 ± 1.1e-05 M, concentration(Menadione) 1.5e-05 M, concentration(unknown compound) 5e-11 to 7.5e-11 M, Ki(Chloroquine) 1.1e-06 ± 2e-07 M, concentration(Chloroquine) 0 to 2e-05 M, Vmax 4.333e-07 ± 1e-07 M s^-1
  forward direction; tissue erythrocyte; inhibited by Primaquine; rate law Competitive inhibition; recombinant; pH 8.5, 25 °C; concentration(Menadione) 1.5e-05 M, Ki(Primaquine) 1e-06 ± 4e-07 M, Km(N-Methyldihydronicotinamide) 1.3e-05 ± 6e-06 M, concentration(unknown compound) 5e-11 to 7.5e-11 M, concentration(N-Methyldihydronicotinamide) 2e-05 to 0.0001 M, Vmax 3.667e-07 ± 3.333e-08 M s^-1, concentration(Primaquine) 0 to 2e-05 M
  forward direction; tissue erythrocyte; inhibited by Chloroquine; rate law Competitive inhibition; recombinant; pH 8.5, 25 °C; concentration(N-Methyldihydronicotinamide) 6e-05 M, Ki(Chloroquine) 6e-07 ± 1e-07 M, concentration(unknown compound) 5e-11 to 7.5e-11 M, concentration(Menadione) 5e-06 to 4e-05 M, Km(Menadione) 1e-05 ± 2e-06 M, Vmax 4.5e-07 ± 3.333e-08 M s^-1, concentration(Chloroquine) 0 to 2e-05 M
  forward direction; tissue erythrocyte; inhibited by Primaquine; rate law Uncompetitive inhibition; recombinant; pH 8.5, 25 °C; Ki(Primaquine) 2e-06 ± 3e-07 M, concentration(Primaquine) 0 to 2e-05 M, concentration(Menadione) 5e-06 to 4e-05 M, concentration(N-Methyldihydronicotinamide) 6e-05 M, concentration(unknown compound) 5e-11 to 7.5e-11 M, Km(Menadione) 1.1e-05 ± 3e-06 M, Vmax 4.667e-07 ± 3.333e-08 M s^-1
  forward direction; tissue erythrocyte; inhibited by Quinacrine; rate law Competitive inhibition; recombinant; pH 8.5, 25 °C; Vmax 2.5e-07 ± 6.667e-08 M s^-1, Km(Menadione) 1.8e-05 ± 1e-05 M, concentration(unknown compound) 5e-11 to 7.5e-11 M, concentration(Quinacrine) 0 to 5e-06 M, Ki(Quinacrine) 5.1e-07 ± 1.7e-07 M, concentration(Menadione) 5e-06 to 4e-05 M, concentration(N-Methyldihydronicotinamide) 6e-05 M
  forward direction; tissue erythrocyte; inhibited by Quinacrine; rate law Uncompetitive inhibition; recombinant; pH 8.5, 25 °C; concentration(N-Methyldihydronicotinamide) 2e-05 to 0.0001 M, concentration(Menadiol) 1.5e-05 M, concentration(unknown compound) 5e-11 to 7.5e-11 M, Ki(Quinacrine) 2.2e-07 ± 5e-08 M, Vmax 4.333e-07 ± 8.333e-08 M s^-1, concentration(Quinacrine) 0 to 5e-06 M, Km(N-Methyldihydronicotinamide) 2e-05 ± 1.2e-05 M
  forward direction; tissue erythrocyte; rate law Michaelis-Menten; recombinant; pH 8.5, 25 °C; concentration(unknown compound) 5e-11 to 7.5e-11 M, Km(Menadione) 4.1e-06 ± 9e-07 M, concentration(N-Methyldihydronicotinamide) 0.0001 M, concentration(Menadione) 1.5e-06 to 4e-05 M, kcat 276 ± 21 s^-1
  forward direction; tissue erythrocyte; rate law Michaelis-Menten; pH 8.5, 25 °C; concentration(Menadione) 1.5e-06 to 4e-06 M, kcat 189 ± 53 s^-1, concentration(unknown compound) 5e-11 to 7.5e-11 M, concentration(1-Methylnicotinamide) 0.0001 M, Km(Menadione) 3.5e-06 ± 1e-06 M

Reaction: Menadione + N-Methyldihydronicotinamide <-> 1-Methylnicotinamide + Menadiol (SABIO-RK)
MetaNetX Reaction: MNXR133793